(S)-3-Hydroxyisobutyryl-CoA (cpd03572) in ModelSEED biochemistry

formula C25H38N7O18P3S, charge -4, mass 850.0; SMILES C[C@H](CO)C(=O)SCCNC(=O)CCNC(=O)[C@H](O)C(C)(C)COP(=O)([O-])OP(=O)([O-])OC[C@H]1O[C@@H](n2cnc3c(N)ncnc32)[C@H](O)[C@@H]1OP(=O)([O-])[O-]; InChIKey WWEOGFZEFHPUAM-XGVFZYDCSA-J

Synonyms: (R)-3-Hydroxy-2-methylpropionyl-CoA; (R)-3-hydroxy-2-methylpropanoyl-CoA; (R)-3-hydroxy-isobutanoyl-CoA; (R)-3-hydroxy-isobutyryl-CoA; (R)-3-hydroxy-isobutyryl-coenzyme A; (R)-beta-hydroxy-isobutyryl-CoA

KEGG C06000; MetaCyc CPD-12174; BiGG 3hibutcoa

Formed in:
- H2O + Methacrylyl-CoA <=> (S)-3-Hydroxyisobutyryl-CoA (rxn02949, EC 4.2.1.17)
Consumed in:
- H2O + (S)-3-Hydroxyisobutyryl-CoA => CoA + H+ + 3-Hydroxyisobutyrate (rxn03433, EC 3.1.2.4)
- H2O + (S)-3-Hydroxyisobutyryl-CoA => CoA + H+ + (S)-3-Hydroxyisobutyrate (rxn39480)